SPPL2A: pathway-derived functional interactions
Reactome functional interaction network. Organism: Homo sapiens.

SPPL2A acts on [catalysis] TNF.